ciji-hua'ai-baosheng
Mus musculus, Comparative Toxicogenomics Database, MeSH C000628468

Ciji-hua'ai-baosheng results in increased cleavage of protein:
- Casp3, Casp8, Casp9 (PMID 30670974)

Ciji-hua'ai-baosheng results in decreased expression of protein:
- Fgf2, Kdr, Vegfa (PMID 29957915)

Ciji-hua'ai-baosheng results in increased expression of protein:
- Bax (PMID 30670974)

Interactions in context:
- ciji-hua'ai-baosheng results in increased expression of and results in increased secretion of IFNG protein (PMID 29635899)
- ciji-hua'ai-baosheng results in increased expression of and results in increased secretion of IL2 protein (PMID 29635899)
- ciji-hua'ai-baosheng results in decreased expression of and results in decreased secretion of IL6 protein (PMID 29635899)
- ciji-hua'ai-baosheng results in increased expression of and results in increased secretion of TNF protein (PMID 29635899)

Effects on cell and tissue processes:
- ciji-hua'ai-baosheng results in decreased blood vessel morphogenesis, in Cell Line, Tumor, Blood Vessels (PMID 29957915)
- ciji-hua'ai-baosheng results in increased positive regulation of apoptotic process, in Cell Line, Tumor (PMID 30670974)
- ciji-hua'ai-baosheng results in increased positive regulation of cytokine production involved in inflammatory response, in Serum (PMID 29635899)
- ciji-hua'ai-baosheng results in increased regulation of cell cycle, in Cell Line, Tumor (PMID 30670974)
